Upregulation, growth arrest and DNA-damage-inducible beta a
Key event 2344, AOP-Wiki

Level of organisation: Molecular
Upstream events: Increase, DNA damage
Downstream events: Activation, MAPK; Decrease, Proliferating Cell Nuclear Antigen

Part of:
- DBDPE-induced DNA damage increase in liver leading to Non-alcoholic fatty liver disease via liver steatosis and inhibition of regeneration (AOP 591, as key event)